# signal recognition particle receptor subunit beta
KEGG ortholog K12272
Symbol: SRPRB, SRP102

Pathways:
Protein export (map03060)

Functional classification:
KEGG Orthology (KO) > Brite Hierarchies > Protein families: signaling and cellular processes > Secretion system
KEGG Orthology (KO) > Brite Hierarchies > Protein families: signaling and cellular processes > GTP-binding proteins
Secretion system > Sec (secretion) system > Eukaryotic Sec-SRP protein
GTP-binding proteins > Small (monomeric) G-proteins > Unclassified

Genes in model organisms:
Homo sapiens (human): SRPRB
Mus musculus (house mouse): Srprb
Drosophila melanogaster (fruit fly): SrpRbeta
Caenorhabditis elegans (nematode): R186.3
Saccharomyces cerevisiae (budding yeast): SRP102
Arabidopsis thaliana (thale cress): AT2G18770, AT5G05670
Rattus norvegicus (rat): Srprb
Danio rerio (zebrafish): srprb
Schizosaccharomyces pombe (fission yeast): srp102
Oryza sativa japonica (Japanese rice): 4346082

Cross-references:
TC: 3.A.5.8

References:
Pool MR. Getting to the membrane: how is co-translational protein targeting to the endoplasmic reticulum regulated? Biochem Soc Trans 31:1232-7 (2003) doi:10.1042/bst0311232
Miller JD et al. The beta subunit of the signal recognition particle receptor is a transmembrane GTPase that anchors the alpha subunit, a peripheral membrane GTPase, to the endoplasmic reticulum membrane. J Cell Biol 128:273-82 (1995) PMID:7844142
